Organism: Homo sapiens

Regulation collected from pathway and interaction resources:
1. AR (Androgen receptor) regulates transcription of [this gene product] [HTRIdb; PMID 20610535]
2. Binding partners, no direction known: MYO5A [HINT, HPRD; PMID 12062444, 14730011, 11856727, 11980908, 12006666, 15059972]; RAB27A [HINT, HPRD, IntAct, Lit-BM-17, SPIKE; PMID 11980908, 12062444, 12446441, 12897212, 17045265, 25312756, 33961781, 11773082, 11856727, 15059972]; RAB27B [HINT, HPRD, HuRI, IntAct, SPIKE; PMID 11980908, 33961781, 11856727, 32296183, 16189514]

Intercellular roles and location: intracellular

Target: MLPH
Identifier: Q9BV36
Protein name: Melanophilin